# UDP-N-acetyl-alpha-D-glucosamine:4-O-(D-ribitylphospho)n-di[(2R)-1-glycerophospho]-N-acetyl-beta-D-mannosaminyl-(1->4)-N-acetyl-alpha-D-glucosaminyl-diphospho-ditrans,octacis-undecaprenol alpha-N-acetyl-D-glucosaminyltransferase (configuration-retaining)
KEGG reaction R12037

## Equation
n UDP-N-acetyl-alpha-D-glucosamine + 4-O-(D-Ribitylphospho)n-di[(2R)-1-glycerophospho]-N-acetyl-beta-D-mannosaminyl-(1->4)-N-acetyl-alpha-D-glucosaminyl-diphospho-ditrans,octacis-undecaprenol <=> n UDP + 4-O-(2-N-Acetyl-alpha-D-glucosaminyl-D-ribitylphospho)n-di[(2R)-1-glycerophospho]-N-acetyl-beta-D-mannosaminyl-(1->4)-N-acetyl-alpha-D-glucosaminyl-diphospho-ditrans,octacis-undecaprenol

## Compounds
UDP (C00015, C9H14N2O12P2)
UDP-N-acetyl-alpha-D-glucosamine (C00043, C17H27N3O17P2)
4-O-(D-Ribitylphospho)n-di[(2R)-1-glycerophospho]-N-acetyl-beta-D-mannosaminyl-(1->4)-N-acetyl-alpha-D-glucosaminyl-diphospho-ditrans,octacis-undecaprenol (C21508, C77H132N2O27P4(C5H11O7P)n)
4-O-(2-N-Acetyl-alpha-D-glucosaminyl-D-ribitylphospho)n-di[(2R)-1-glycerophospho]-N-acetyl-beta-D-mannosaminyl-(1->4)-N-acetyl-alpha-D-glucosaminyl-diphospho-ditrans,octacis-undecaprenol (C21870)

## Enzymes
poly(ribitol-phosphate) alpha-N-acetylglucosaminyltransferase (EC 2.4.1.70)

## Orthologs
poly(ribitol-phosphate) alpha-N-acetylglucosaminyltransferase (tarM, K22710)

## Comment
Same as: R12870
